Ortholog: Ras-related protein Rab-33A
KEGG ortholog K07919
Symbol: RAB33A

Functional classification
KEGG Orthology (KO) > Brite Hierarchies > Protein families: genetic information processing > Membrane trafficking
KEGG Orthology (KO) > Brite Hierarchies > Protein families: signaling and cellular processes > GTP-binding proteins
Membrane trafficking > Endoplasmic reticulum (ER) - Golgi transport > Retrieval pathways > Rab GTPases
Membrane trafficking > Others > Specific organelles associated proteins > Auto phagosome
GTP-binding proteins > Small (monomeric) G-proteins > Rab Family > Rab33

Genes in model organisms
Homo sapiens (human): RAB33A
Mus musculus (house mouse): Rab33a
Rattus norvegicus (rat): Rab33a
Danio rerio (zebrafish): rab33a

References
Koda T and Kakinuma M. Molecular cloning of a cDNA encoding a novel small GTP-binding protein. FEBS Lett 328:21-4 (1993) PMID:7688322
